MNXR101372: L malate reversible transport via proton symport

Reaction: PMF (MNXM01) [side 1] + (S)-malate (MNXM1107192) [side 1] = PMF (MNXM01) [side 2] + (S)-malate (MNXM1107192) [side 2]
Mass and charge balanced. Transport between compartments.
Compounds:
- PMF (MNXM01; mnx:PMF), H, charge 1, SMILES [H+]
- (S)-malate (MNXM1107192; chebi:15589), C4H4O5, charge -2, SMILES O=C([O-])C[C@H](O)C(=O)[O-]
EC numbers: 2.A.56.-.-

The same reaction in each source database:
- BiGG MALt2r (L malate reversible transport via proton symport): H+ [cytosol] + L-Malate [cytosol] = H+ [extracellular] + L-Malate [extracellular]
- BiGG MALtpp (Malate transport via diffusion (periplasm to cytosol)): H+ [cytosol] + L-Malate [cytosol] = H+ [periplasm] + L-Malate [periplasm]
- ModelSEED rxn05605 (Maltose permease MAL31; L-malate reversible transport via proton symport; L-malate transport in via proton symport; L-malatereversibletransportviaprotonsymport; MAL31; malate permease): H+ [outside] + L-Malate [outside] = H+ [inside] + L-Malate [inside]
- VMH MALt2: h [extracellular] + L-malate [extracellular] => h [cytosol] + L-malate [cytosol]
- VMH MALt2pp: h [periplasm] + L-malate [periplasm] => h [cytosol] + L-malate [cytosol]
- VMH MALt2r: h [extracellular] + L-malate [extracellular] => h [cytosol] + L-malate [cytosol]
- VMH MALt2rpp: h [periplasm] + L-malate [periplasm] => h [cytosol] + L-malate [cytosol]
